MNXR206597: reaction in the MetaNetX namespace

Reaction: (3E,5Z,8Z,11Z,14Z)-eicosapentaenoyl-CoA = 2-trans-cis,cis,cis,cis-4,8,11,14-eicosapentaenoyl-CoA
Mass and charge balanced.
Compounds:
- (3E,5Z,8Z,11Z,14Z)-eicosapentaenoyl-CoA (MNXM149417; chebi:85090), C41H60N7O17P3S, charge -4, SMILES CCCCC/C=C\C/C=C\C/C=C\C/C=C\C=C\CC(=O)SCCNC(=O)CCNC(=O)[C@H](O)C(C)(C)COP(=O)([O-])OP(=O)([O-])OC[C@H]1O[C@@H](N2C=NC3=C2N=CN=C3N)[C@H](O)[C@@H]1OP(=O)([O-])[O-]
- 2-trans-cis,cis,cis,cis-4,8,11,14-eicosapentaenoyl-CoA (MNXM1560340; vmhM:CE4795), C41H60N7O17P3S, charge -4, SMILES CCCCC/C=C/C/C=C/C/C=C/CC/C=C/C=C/C(=O)SCCN=C([O-])CCN=C([O-])[C@@H](O)C(C)(C)COP(=O)(O)OP(=O)(O)OC[C@@H]1O[C@H](N2C=NC3=C(N)N=CN=C32)[C@@H](O)[C@H]1OP(=O)([O-])[O-]

The same reaction in each source database:
- VMH RE2995M: 2-trans-cis,cis,cis,cis-4,8,11,14-eicosapentaenoyl-CoA => trans-3-cis-5,8,11,14-eicosapentaenoyl-CoA
- VMH RE2995X: 2-trans-cis,cis,cis,cis-4,8,11,14-eicosapentaenoyl-CoA => trans-3-cis-5,8,11,14-eicosapentaenoyl-CoA
